Text mining of the figure suggests these Homo sapiens genes: NOS3, ENO4, TNFSF14, MYH14, MYO6, MYO10, MYO16, MYO19, MYH1, MYH10, MYH11, MYH13, MYH15, MYH16, MYH2, MYH3, MYH4, MYH6, MYH7, MYH7B, MYH8, MYH9, MYO1A, MYO1B, MYO1C, MYO1D, MYO1E, MYO1F, MYO1G, MYO1H, MYO3A, MYO3B, MYO5A, MYO5B, MYO5C, MYO7A, MYO7B, MYO9A, MYO9B, MYO15A, MYO15B, MYO18A, MYO18B, MYL1, MYL3, MYL4, MYL6, MYL6B, MYL10, MYL12A, MYL12B, MYL2, MYL5, MYL7, MYL9, MYL11, MTG1, SGCB, GUCY1A2, GUCY1A1, GUCY1B1, GUCY1B2, PRKG1, MLC1, ACTA1, ACTA2, ACTB, ACTC1, ACTG1, ACTG2

Caption: Nitric oxide is synthesised by endothelial nitric oxide synthase (eNOS) in the endothelial cells and diffuses into vascular smooth muscle cells, where it stimulates the soluble guanylate cyclase (sGC) pathway, which causes vasodilation and smooth muscle relaxation. eNOS: endothelial nitric oxide synthase; sGC: soluble guanylate cyclase; GTP: guanosine triphosphate; cGMP: cyclic guanosine monophosphate; 5’ GMP: 5’ guanosine monophosphate; PKG: protein kinase G; MLC: myosin light chain
Paper: Implications of Oxidative Stress in the Pathophysiological Pathways of Heart Failure. Andrea D’Amato, et al. Int J Mol Sci. 2025 Jun;26(11). PMC12155190, F2
Pathway figure: Implications of Oxidative Stress in the Pathophysiological Pathways of Heart Failure
